Left side:
- levopimaradienol: CHEBI:52482; formula C20H32O, charge 0; SMILES CC(C)C1=CC[C@H]2C(=C1)CC[C@H]1[C@](C)(CO)CCC[C@]21C
- NADPH [NADPH(4−)]: CHEBI:57783; formula C21H26N7O17P3, charge -4; SMILES NC(=O)C1=CN([C@@H]2O[C@H](COP(=O)([O-])OP(=O)([O-])OC[C@H]3O[C@@H](n4cnc5c(N)ncnc54)[C@H](OP(=O)([O-])[O-])[C@@H]3O)[C@@H](O)[C@H]2O)C=CC1
- O2 [dioxygen]: CHEBI:15379; formula O2, charge 0; SMILES O=O
- H(+) [hydron]: CHEBI:15378; formula H, charge 1; SMILES [H+]
Right side:
- levopimaradienal: CHEBI:52483; formula C20H30O, charge 0; SMILES CC(C)C1=CC[C@H]2C(=C1)CC[C@@H]1[C@]2(C)CCC[C@@]1(C)C=O
- NADP(+) [NADP(3−)]: CHEBI:58349; formula C21H25N7O17P3, charge -3; SMILES NC(=O)c1ccc[n+]([C@@H]2O[C@H](COP(=O)([O-])OP(=O)([O-])OC[C@H]3O[C@@H](n4cnc5c(N)ncnc54)[C@H](OP(=O)([O-])[O-])[C@@H]3O)[C@@H](O)[C@H]2O)c1
- 2 x H2O [water]: CHEBI:15377; formula H2O, charge 0; SMILES O
Reaction SMILES (left to right): [H][C@@]12CCC3=CC(C(C)C)=CC[C@]3([H])[C@@]1(C)CCC[C@@]2(C)CO.NC(=O)C1=CN([C@@H]2O[C@H](COP(=O)([O-])OP(=O)([O-])OC[C@H]3O[C@@H](N4C=NC5=C4N=CN=C5N)[C@H](OP(=O)([O-])[O-])[C@@H]3O)[C@@H](O)[C@H]2O)C=CC1.O=O.[H+]>>[H]C(=O)[C@]1(C)CCC[C@@]2(C)[C@@]1([H])CCC1=CC(C(C)C)=CC[C@@]12[H].NC(=O)C1=CC=C[N+]([C@@H]2O[C@H](COP(=O)([O-])OP(=O)([O-])OC[C@H]3O[C@@H](N4C=NC5=C4N=CN=C5N)[C@H](OP(=O)([O-])[O-])[C@@H]3O)[C@@H](O)[C@H]2O)=C1.[H]O[H].[H]O[H]
Status: approved, chemically balanced.

Literature: PMID:15911762

These participants make up RHEA:26249: levopimaradienol + NADPH + O2 + H(+) = levopimaradienal + NADP(+) + 2 H2O
